MNXR102832: PIK4 18 0 18 1

Reaction: Pail hs 18 0 18 1 (MNXM147538) + ATP (MNXM3) = Pail4p hs 18 0 18 1 (MNXM147571) + ADP (MNXM40333)
Not balanced or not checked.
Compounds:
- Pail hs 18 0 18 1 (MNXM147538; biggM:pail_hs_18_0_18_1)
- ATP (MNXM3; chebi:30616), C10H12N5O13P3, charge -4, SMILES NC1=NC=NC2=C1N=CN2[C@@H]1O[C@H](COP(=O)([O-])OP(=O)([O-])OP(=O)([O-])[O-])[C@@H](O)[C@H]1O
- Pail4p hs 18 0 18 1 (MNXM147571; biggM:pail4p_hs_18_0_18_1)
- ADP (MNXM40333; chebi:456216), C10H12N5O10P2, charge -3, SMILES NC1=NC=NC2=C1N=CN2[C@@H]1O[C@H](COP(=O)([O-])OP(=O)([O-])[O-])[C@@H](O)[C@H]1O

The same reaction in each source database:
- BiGG PIK4_18_0_18_1 (PIK4 18 0 18 1): ADP C10H12N5O10P2 + H+ + Pail4p hs 18 0 18 1[c] = ATP C10H12N5O13P3 + Pail hs 18 0 18 1[c]
